MNXR95673: alpha-ketosubmerate decarboxylase

Reaction: 2-oxooctanedioic acid = CO2 + 7-oxoheptanoic acid
Not balanced or not checked.
Compounds:
- 2-oxooctanedioic acid (MNXM114285; biggM:2ood)
- CO2 (MNXM13; chebi:16526), CO2, charge 0, SMILES O=C=O
- 7-oxoheptanoic acid (MNXM4423; chebi:80588), C7H12O3, charge 0, SMILES O=CCCCCCC(=O)O

The same reaction in each source database:
- BiGG AKSDC: CO2 CO2 + 7-oxoheptanoic acid = H+ + 2-oxooctanedioic acid
- ModelSEED rxn10437 (alpha-ketosubmerate decarboxylase; AKSDC): H+ + 2-oxooctanedioic acid = CO2 + 7-oxoheptanoic acid
